MNXR180167: Reduced ferredoxin:dinitrogen oxidoreductase (ATP-hydrolysing)

Reaction: trdox + 2 e(-) = Thioredoxin
Not balanced or not checked.

The same reaction in each source database:
- ModelSEED rxn32467 (Reduced ferredoxin:dinitrogen oxidoreductase (ATP-hydrolysing); rxn1564_x): trdrd = 2 H+ + trdox + 2 e-
- ModelSEED rxn32468 (Reduced ferredoxin:dinitrogen oxidoreductase (ATP-hydrolysing); rxn1564_v): trdrd = 2 H+ + trdox + 2 e-
- ModelSEED rxn32491 (Reduced ferredoxin:dinitrogen oxidoreductase (ATP-hydrolysing); rxn1564_r): trdrd = 2 H+ + trdox + 2 e-
- ModelSEED rxn32494 (Reduced ferredoxin:dinitrogen oxidoreductase (ATP-hydrolysing); rxn1564_g): trdrd = 2 H+ + trdox + 2 e-
